Ortholog: oligogalacturonide transport system permease protein
KEGG ortholog K10193
Symbol: togM

Pathways
  ABC transporters (map02010)

Functional classification
  KEGG Orthology (KO) > Brite Hierarchies > Protein families: signaling and cellular processes > Transporters
  Transporters > ABC transporters, prokaryotic type > Saccharide, polyol, and lipid transporters > Oligogalacturonide transporter

Cross-references
  COG: COG1175
  TC: 3.A.1.1.11

References
  Schneider E. ABC transporters catalyzing carbohydrate uptake. Res Microbiol 152:303-10 (2001) doi:10.1016/S0923-2508(01)01201-3
  Hugouvieux-Cotte-Pattat N and Reverchon S. Two transporters, TogT and TogMNAB, are responsible for oligogalacturonide uptake in Erwinia chrysanthemi 3937. Mol Microbiol 41:1125-32 (2001) doi:10.1046/j.1365-2958.2001.02565.x
